Pathway: isopentenyl diphosphate biosynthesis via DXP pathway
Organism: Beutenbergia cavernae (strain ATCC BAA-8 / DSM 12333 / CCUG 43141 / JCM 11478 / NBRC 16432 / NCIMB 13614 / HKI 0122)

Class: Isoprenoid biosynthesis

Sub-pathway: isopentenyl diphosphate from 1-deoxy-D-xylulose 5-phosphate
Step 1 of 6: 1-deoxy-D-xylulose 5-phosphate reductoisomerase, gene dxr (Bcav_2500), UniProt C5BWT4, EC 1.1.1.267
  1-deoxy-D-xylulose 5-phosphate + NADPH + H(+) => 2-C-methyl-D-erythritol 4-phosphate + NADP(+) [RHEA:13717]
  Cofactors: Mg(2+), Mn(2+)
  Function: Catalyzes the NADPH-dependent rearrangement and reduction of 1-deoxy-D-xylulose-5-phosphate (DXP) to 2-C-methyl-D-erythritol 4-phosphate (MEP).
  Evidence for the pathway: by sequence model
